Relations of Homo sapiens KIRREL1 in Comparative Toxicogenomics Database, through Pathway Commons
Gene-to-gene relations here were derived automatically, often by joining two papers through a shared chemical. They need not mean that one gene acts on the other.

KIRREL1 has its expression controlled by NOG [PMID 27188386].
KIRREL1 is affected by CGP 52608 [PMID 28238834]; FR900359 [PMID 37730182]; N(alpha)-methyl-L-tryptophan [PMID 31054353]; Resveratrol [PMID 23557933]; S-(1,2-dichlorovinyl)-L-cysteine [PMID 35811015]; aflatoxin B1 [PMID 30157460]; benzo[a]pyrene [PMID 30157460, 32234424]; benzo[a]pyrene diol epoxide I [PMID 19150397]; dimethylarsinous acid [PMID 23487506]; dorsomorphin [PMID 27188386]; doxorubicin [PMID 29803840]; entinostat [PMID 26272509, 27188386]; geldanamycin [PMID 26705709]; lipopolysaccharide [PMID 35811015]; methotrexate [PMID 24449571]; perfluorohexanesulfonic acid [PMID 25812627]; perfluorooctanoic acid [PMID 25812627]; trichostatin A [PMID 24935251]; valproic acid [PMID 23179753, 26272509, 27188386].
KIRREL1 is in a complex with RORA.